Curated chemical-gene interactions, Comparative Toxicogenomics Database
Organism: Homo sapiens

The compound results in increased secretion of protein:
- LHB (PMID 7883836)

Interactions in context:
- [Caffeine co-treated with the compound] promotes the reaction [Calcium results in increased activity of CAPN1 protein] (PMID 19490937)
- [Caffeine co-treated with the compound] results in increased cleavage of CASP3 protein (PMID 19490937)
- [Caffeine co-treated with the compound] results in increased secretion of CTSB protein (PMID 19490937)
- CYP3A4 protein affects the metabolism of the compound (PMID 12196913, 16042670)
- CYP3A4 protein binds to and affects the metabolism of the compound (PMID 15856409)
- CYP3A5 protein results in increased hydroxylation of the compound (PMID 15903124)
- [Caffeine co-treated with the compound] results in increased activity of PARP1 protein (PMID 19490937)
- PPIA protein results in increased hydroxylation of the compound (PMID 15806426)
- the compound inhibits the reaction [SLC22A2 protein results in increased uptake of 4-(4-dimethylaminostyryl)-1-methylpyridinium] (PMID 21599003)

Effects on cell and tissue processes:
- the compound results in increased apoptotic process, in HeLa Cells (PMID 19490937)
- the compound results in increased apoptotic process, in Myeloid Cells, Cell Line, Tumor (PMID 19490937)
- Caffeine promotes the reaction [the compound results in increased apoptotic process], in HeLa Cells (PMID 19490937)
- Caffeine promotes the reaction [the compound results in increased apoptotic process], in Myeloid Cells, Cell Line, Tumor (PMID 19490937)
- IL2 protein inhibits the reaction [the compound inhibits the reaction [Amino Acids, Peptides, and Proteins results in increased cell population proliferation]], in Spleen, T-Lymphocytes, Cells, Cultured (PMID 1624223)
- the compound results in decreased regulation of blood pressure, in Cardiovascular System (PMID 17097811, 2268689, 8944402)
- [the compound co-treated with Caffeine] results in increased response to oxidative stress, in Myeloid Cells, Cell Line, Tumor (PMID 19490937)
- [Caffeine co-treated with the compound] results in increased response to oxidative stress, in HeLa Cells (PMID 19490937)

Compound: Alprazolam (MeSH D000525)
